Flavonol-cumaroyl-glucosides (cpd27083) in ModelSEED biochemistry

formula C42H37O20R9, charge 0; SMILES *c1c(*)c(*)c(-c2oc3c(*)c(*)c(*)c(*)c3c(=O)c2O[C@@H]2O[C@H](CO)[C@@H](O)[C@H](O)[C@H]2O[C@@H]2O[C@H](CO)[C@@H](O)[C@H](O)[C@H]2O[C@@H]2O[C@H](COC(=O)/C=C/c3ccc(O)cc3)[C@@H](O)[C@H](O)[C@H]2O)c(*)c1*

Synonyms: a flavonol 3-O-(6-(4-coumaroyl)-beta-D glucosyl-(1->2)-beta-D-glucosyl-(1->2)-beta-D-glucoside); a flavonol 3-O-[6-(4-coumaroyl)-beta-D-glucosyl-(1->2)-beta-D-glucosyl-(1->2)-beta-D-glucoside]

MetaCyc Flavonol-cumaroyl-glucosides; ChEBI 52268

Formed in:
- 4-Coumaroyl-CoA + Flavonol-glucosyl-glucosyl-glucosides <=> CoA + Flavonol-cumaroyl-glucosides (rxn17467, EC 2.3.1.173)
- Flavonol-glucosyl-glucosyl-glucosides + 4-coumaroyl-CoA <=> CoA + Flavonol-cumaroyl-glucosides (rxn49460)